Compound: N-(3-Aminopropyl)-4-aminobutanal
KEGG compound C23055

Properties
Formula: C7H16N2O
Exact mass: 144.1263
Mol weight: 144.21

Reactions
Spermidine + 8-Amino-7-oxononanoate <=> N-(3-Aminopropyl)-4-aminobutanal + 7,8-Diaminononanoate (R13517, EC 2.6.1.127)

Cross-references
CAS: 136849-70-2
PubChem: 513131706
